A drug

Properties:
- Source: Areca catechu
- Component: Arecoline, Arecaidine, Guvacine, Guvacoline, Isoguvacine, Steroid, Diosgenin, Cryptogenin, beta-Sitosterol, Tetradecanoic acid, Arecatannin A1, Arecatannin A2, Arecatannin A3, Arecatannin B1, Arecatannin B2, Arecatannin C1, Lauric acid, Myristic acid, Oleic Acid, Palmitic acid, Stearic acid, Capric acid

Efficacy:
- Anthelmintic, Antihypertensive, Miotic

This drug is Areca (JP17).
KEGG drug D06782
Also called: Areca (TN)

Classification:
- Therapeutic category of drugs in Japan > 5  Crude drugs and Chinese medicine formulations > 51  Crude drugs > 510  Crude drugs > 5100  Crude drugs
- Risk category of Japanese OTC drugs > Second-class OTC drugs > Crude drugs > Areca
- Risk category of Japanese OTC drugs > Third-class OTC drugs > Crude drugs > Areca
- Drugs listed in the Japanese Pharmacopoeia > Crude drugs
- Traditional Chinese Medicine in Japan > Crude Drugs > Drugs for expelling parasites > Anthelmintic drugs
- Crude drugs > Monocot plants > Arecaceae (palm family)

Comment:
- Arecaceae (palm family) Areca seed
- Major component: Arecoline
- Same as: E00152
- Therapeutic category: 5100
- Product: D06782<JP>

Cross-references:
- PubChem: 47208433
- » Japanese version   » Back
